An enzyme

## Reaction
  (2E,6E)-farnesal + NAD+ + H2O = (2E,6E)-farnesoate + NADH + 2 H+

## Substrates
  (2E,6E)-farnesal; NAD+; H2O

## Products
  (2E,6E)-farnesoate; NADH; H+

The enzyme described above: farnesal dehydrogenase
EC 1.2.1.94
Class: Oxidoreductases > Acting on the aldehyde or oxo group of donors > With NAD+ or NADP+ as acceptor
Systematic name: farnesal:NAD+ oxidoreductase
Also called: AaALDH3

## Comment
  Invoved in juvenile hormone production in insects. The enzyme was described from the corpora allata of Drosophila melanogaster (fruit fly), Manduca sexta (tobacco hornworm) and Aedes aegypti (dengue mosquito).

## History
  EC 1.2.1.94 created 2015

## References
  Madhavan K et al. Farnesol metabolism in Drosophila melanogaster: ontogeny and tissue distribution  of octanol dehydrogenase and aldehyde oxidase. J Insect Physiol 19:235-41 (1973) PMID:4631837
  Baker FC et al. Farnesol and farnesal dehydrogenase(s) in corpora allata of the tobacco hornworm  moth, Manduca sexta. J Lipid Res 24:1586-94 (1983) PMID:6366103
  Rivera-Perez C et al. Aldehyde dehydrogenase 3 converts farnesal into farnesoic acid in the corpora allata of mosquitoes. Insect Biochem Mol Biol 43:675-82 (2013) PMID:23639754
